Candidate Homo sapiens genes, from OCR of the figure and alias matching: CFP, ADGRG6, SET, MUC2, CSRP3, MARCKSL1, THOP1, LINC00273, TOP1, TOP1MT, TOP3A, TOP3B, TOP2A, TOP2B

Caption: The workflow for SCZ DREGs identification, analysis, and characterization. (SCZ DREGs identification) Using PsychENCODE data (three PFC RNA‐Seq datasets) and new peripheral blood RNA‐Seq data, 70% were used for differential expression gene (DEG) analysis. DEGs in each dataset were identified by intersecting DESeq2, EdgeR, and Limma results, then subjected to support vector machine (SVM)‐based feature elimination to identify DREGs. (Biological significance analysis of SCZ DREGs) Protein–protein interaction analysis used a self‐constructed latest human interactome. GO and KEGG analyses revealed SCZ‐related pathway enrichment. DREGs expression were validated in human brain tissues and SCZ models. PRS analysis assessed DREGs' genetic contribution comparable to genome‐wide PRS. (Evaluation of DREGs' SCZ characterization) Eight top machine learning models performed tenfold cross‐validation on 70% of PFC and blood RNA‐Seq data to obtain the best characterization model. The best model was used to validate DREGs' SCZ characterization in three independent datasets: internal test set, external test set (Dataset 2), and SCZ/non‐SCZ patient set (Dataset 3). Results were evaluated using AUC values of ROC curves. SCZ: schizophrenia; PFC: prefrontal cortex; DREGs: disease‐responsive essential genes; PPI: protein–protein interaction; PRS: polygenic risk score; ROC: receiver operating characteristic; AUC: area under the curve; LR: logistic regression; DT: decision tree; RF: random forest; ET: extra tree; GBDT: gradient boosting decision tree; XGBoost: eXtreme gradient boosting; SVM: support vector machine; MLP: multilayer perceptron
Paper: Integrated Transcriptome Analysis Reveals Novel Molecular Signatures for Schizophrenia Characterization. Tong Ni, et al. Adv Sci (Weinh). 2025 Jan;12(2). PMC11727269, F1
Pathway figure: Workflow for SCZ DREGs identification, analysis, and characterization
